Heparan Sulfate Biosynthesis and Sulfation Profiles as Modulators of Cancer Signalling and Progression
Heparan Sulfate Biosynthesis and Sulfation Profiles as Modulators of Cancer Signalling and Progression. Catarina Marques, et al. Front Oncol. 2021;11:778752. PMC8632541, F1

Illustrative representation of the HS biosynthetic pathway and the disaccharide structural changes that occur during each modification reaction. HS biosynthesis comprises the stepwise transfer of different sugar residues that leads to the elongation of HS chains. In the last stage of this biosynthetic pathway, polymerized HS chains undergo multiple modification reactions: i) NDSTs 1-4 catalyse the removal of the acetyl group from GlcNAc residues and the transfer of a sulfate group to free amino groups to form GlcNS; ii) GLCE epimerizes GlcA residues into IdoA; iii) these residues are then targeted by 2OST1, that transfers sulfate groups to the C2-position of IdoA (more rarely GlcA),thereby preventing further epimerization; iv) lastly, 6OSTs 1-3 and 3OSTs 1-7 add sulfate groups to the C6- and C3-positions of GlcN residues, respectively. Chains non-reducing termini are to the right of the saccharide’s sequences. Glycan structures are represented according to the Symbol Nomenclature for Glycans (SNFG) ().
